Pathway figure: Metabolic pathway of hydroxyproline as an initial product for intracellular interconversions and processes
Paper: The new insight into the role of hydroxyproline in metabolism of cancer cells. Magda Chalecka, et al. Front Cell Dev Biol. 2025;13(NA). PMC12123091, F3
Text mining of the figure suggests these Homo sapiens genes: PRODH, PRODH2, AGT, GPT

Caption: Metabolic pathway of hydroxyproline as an initial product for intracellular interconversions and processes. Acetyl-CoA, acetyl coenzyme A; ADP, adenosine diphosphate; AGT, alanine-glyoxylate aminotransferase; Ala, alanine; ATP, adenosine triphosphate; ECM–extracellular matrix; Glu, glutamate; GPT, glutamate pyruvate transaminase; Hyp, hydroxyproline; MMPs, metalloproteinases; NAD+, oxidized form of nicotinamide adenine dinucleotide; NADH, reduced form of nicotinamide adenine dinucleotide; OH-POX/PRODH2 - hydroxyproline oxidase/proline dehydrogenase 2; OH-P5C, Δ1-pyrroline-3-OH-5-carboxylic acid; OH-α-KG, α-hydroxyketoglutarate; POX/PRODH, proline oxidase/proline dehydrogenase; Pro, proline; P5C, Δ1-pyrroline-5-carboxylate; SHMT, serine hydroxymethyltransferase; TCA cycle, tricarboxylic acid cycle
